Organism: Mus musculus

Ligands in cell-cell communication lists:
Tgfb1 (Transforming growth factor beta-1 proprotein): listed by Cain 2020, CellTalkDB, ConnectomeDB2025, LIANA mouse consensus, NicheNet v1, OmniPath ligrecextra, Skelly 2018, Yuzwa 2016; inferred from the human pair; predicted; PMID 25788663, 19920116, 11970960, 27033701, 31955848, 28117447, 25383667, 25617764, 12415008, 33961781, 16189514, 31792290, 36008481, 22278742
Col4a1 (Collagen alpha-1(IV) chain): listed by Cain 2020, ConnectomeDB2025, NicheNet v1, OmniPath ligrecextra, Skelly 2018; inferred from the human pair; stimulation; PMID 7542940
Fn1 (Fibronectin): listed by Cain 2020, ConnectomeDB2025, NicheNet v1, OmniPath ligrecextra, Skelly 2018; inferred from the human pair; stimulation; PMID 7542940, 24658351, 9117344, 17158881, 27033701
Lama1 (Laminin subunit alpha-1): listed by Cain 2020, ConnectomeDB2025, NicheNet v1, OmniPath ligrecextra, Skelly 2018; inferred from the human pair; stimulation; PMID 7542940
Vtn (Vitronectin): listed by Cain 2020, ConnectomeDB2025, NicheNet v1, OmniPath ligrecextra, Skelly 2018; inferred from the human pair; stimulation; PMID 11156415
Col1a1 (Collagen alpha-1(I) chain): listed by NicheNet v1
Col2a1 (Collagen alpha-1(II) chain): listed by NicheNet v1
Lamb1 (Laminin subunit beta-1): listed by ConnectomeDB2025; inferred from the human pair; PMID 7542940
Lamc3 (Laminin subunit gamma-3): listed by NicheNet v1
Tgfb3 (Transforming growth factor beta-3 proprotein): listed by NicheNet v1; predicted
Thbs1 (Thrombospondin-1): listed by CellTalkDB; PMID 17353357

Receptor: Itgb8
Protein name: Integrin beta-8